Possible Homo sapiens genes, matched automatically to the figure's text: SH2D3A, RIGI, IFIH1, ISYNA1, MAVS, NFKB1, EIF2AK2, IRF3, IFNB1

Caption: Model of events occurring during early innate immune recognition of rotavirus leading to IFN secretion. Numbers refer to steps in the pathway. Once inside the host cell (1), rotavirus particles synthesize nascent single-stranded RNA transcripts to direct the expression of viral proteins, including the IFN antagonist NSP1. Viral replication activates host proteins MDA-5 and RIG-I (2), leading to MAVS/IPS-1 recruitment and activation of IRF3 and NF-κB (3). These transcription factors induce expression of ISGs, including ISG54, ISG56, ISG15, and IRF7 (4 and 5). In addition, they also induce the expression of IFN-β itself (6). Rotavirus NSP1s from certain strains and in certain cells target IRF3 and/or the NF-κB regulatory factor β-TrCP for proteasomal degradation, inhibiting the interferon response. Rotavirus strains, such as UK, that trigger IFN secretion (7) lead to further induction and amplification of IFN secretion via a process that depends on PKR to promote IFN synthesis and/or secretion (8) at a posttranscriptional level. This function of PKR may be direct or indirect and is distinct from its role in preventing cellular translation. The model is based on our present study (indicated in red) as well as on several earlier reports (–, , , , , ).
Paper: The Early Interferon Response to Rotavirus Is Regulated by PKR and Depends on MAVS/IPS-1, RIG-I, MDA-5, and IRF3  . Adrish Sen, et al. J Virol. 2011 Apr;85(8):3717-3732. PMC3126121, F9
Pathway figure: Model of events occurring during early innate immune recognition of rotavirus leading to IFN secretion
